IACS-9439
Type: synthetic organic

Targets:
- colony stimulating factor 1 receptor [CSF1R] (inhibitor, inhibition; pIC50 8.8; human; PMID 32787110)
- colony stimulating factor 1 receptor [CSF1R] (inhibitor, inhibition, selective; pKd 9.0; human; PMID 32787110)
- platelet derived growth factor receptor beta [PDGFRB] (inhibitor, inhibition; pKd 6.3; human; PMID 32787110)